NanR regulon
Bifidobacterium gallicum DSM 20093, RegPrecise 3

Biological process: Sialic acid utilization
Effector: Sialic acid
Regulator family: GntR/Others
Regulator locus tag: BIFGAL_01415
Regulog: NanR - Bifidobacteriaceae
Regulator type: Transcription factor
Regulation mode: repressor
Size: 6 genes in 2 operons
Method: comparative genomics reconstruction; positions are relative to the first gene's start codon

Regulated operons:
- SSF51658. Site: GTAAGACATCAGATGTCTGAT at -220 (score 6.1). Genes: SSF51658 (BIFGAL_00397): Xylose isomerase-like, TIM barrel domain.
- nanB-nanC-nanD-nanF-nanA. Site: ATCAGACATCTGATGTCTTAC at -12 (score 6.2). Genes: nanB (BIFGAL_00396): Predicted sialic acid ABC transporter, solute binding component; nanC (BIFGAL_00395): Predicted sialic acid ABC transporter, permease component; nanD (BIFGAL_00394): Predicted sialic acid ABC transporter, permease component and ATP-binding component; nanF (BIFGAL_00393): Predicted sialic acid ABC transporter, ATP binding component; nanA (BIFGAL_00392): N-acetylneuraminate lyase (EC 2.5.1.56).
